Transport; Inner Membrane in Shigella flexneri 2a str. 301
Subsystem of iSF_1195, a genome-scale metabolic model of Shigella flexneri 2a str. 301. It holds 17 reactions.

1. Butyrate transport via proton symport, reversible (periplasm) (BUTt2rpp)
   Butyrate (n-C4:0) [periplasm] + H+ [periplasm] ⇌ Butyrate (n-C4:0) [cytosol] + H+ [cytosol]

2. 3-(3-hydroxyphenyl)propionate transport via proton symport, reversible (periplasm) (HPPPNt2rpp)
   3-(3-hydroxy-phenyl)propionate [periplasm] + H+ [periplasm] ⇌ 3-(3-hydroxy-phenyl)propionate [cytosol] + H+ [cytosol]

3. Cytosine transport in via proton symport (periplasm) (CSNt2pp)
   Cytosine [periplasm] + H+ [periplasm] → Cytosine [cytosol] + H+ [cytosol]

4. Na+/Propionate symporter (periplasm) (PPAt4pp)
   Sodium [periplasm] + Propionate (n-C3:0) [periplasm] → Sodium [cytosol] + Propionate (n-C3:0) [cytosol]

5. L-asparagine reversible transport via proton symport (periplasm) (ASNt2rpp)
   L-Asparagine [periplasm] + H+ [periplasm] ⇌ L-Asparagine [cytosol] + H+ [cytosol]

6. 5-Dehydro-D-gluconate transport via proton symport, reversible (periplasm) (5DGLCNt2rpp)
   5-Dehydro-D-gluconate [periplasm] + H+ [periplasm] ⇌ 5-Dehydro-D-gluconate [cytosol] + H+ [cytosol]

7. L-xylulose transport in via proton symport (periplasm) (XYLUt2pp)
   H+ [periplasm] + L-Xylulose [periplasm] → H+ [cytosol] + L-Xylulose [cytosol]

8. D-allose transport via ABC system (periplasm) (ALLabcpp)
   D-Allose [periplasm] + ATP [cytosol] + H2O [cytosol] → ADP [cytosol] + D-Allose [cytosol] + H+ [cytosol] + Phosphate [cytosol]

9. S-methylmethionine permease (periplasm) (MMETt2pp)
   H+ [periplasm] + S-Methyl-L-methionine [periplasm] → H+ [cytosol] + S-Methyl-L-methionine [cytosol]

10. Cyanate transport via proton symport (periplasm) (CYNTt2pp)
   Cyanate [periplasm] + H+ [periplasm] → Cyanate [cytosol] + H+ [cytosol]

11. Acetoacetate transport via proton symport  (periplasm) (ACACt2pp)
   Acetoacetate [periplasm] + H+ [periplasm] ⇌ Acetoacetate [cytosol] + H+ [cytosol]

12. Cytidine transport in via proton symport (periplasm) (CYTDt2pp_copy2)
   Cytidine [periplasm] + H+ [periplasm] ⇌ Cytidine [cytosol] + H+ [cytosol]

13. Lactose transport via proton symport (periplasm) (LCTStpp)
   H+ [periplasm] + Lactose [periplasm] ⇌ H+ [cytosol] + Lactose [cytosol]

14. Xanthosine transport via proton symport (periplasm) (XTSNt2rpp)
   H+ [periplasm] + Xanthosine [periplasm] ⇌ H+ [cytosol] + Xanthosine [cytosol]

15. L-idonate transport via proton symport, reversible (periplasm) (IDONt2rpp), EC 3.6.3
   H+ [periplasm] + L-Idonate [periplasm] ⇌ H+ [cytosol] + L-Idonate [cytosol]

16. Uridine transport in via proton symport (periplasm) (URIt2pp_copy2)
   H+ [periplasm] + Uridine [periplasm] ⇌ H+ [cytosol] + Uridine [cytosol]

17. 3-hydroxycinnamic acid transport via proton symport, reversible (periplasm) (HCINNMt2rpp)
   3-hydroxycinnamic acid [periplasm] + H+ [periplasm] ⇌ 3-hydroxycinnamic acid [cytosol] + H+ [cytosol]